Biotin biosynthesis in Hamiltonella defensa subsp. Acyrthosiphon pisum (strain 5AT)

Class: Cofactor biosynthesis

Member: Malonyl-[acyl-carrier protein] O-methyltransferase, gene bioC (HDEF_1201), UniProt C4K5L7, EC 2.1.1.197
  malonyl-[ACP] + S-adenosyl-L-methionine = malonyl-[ACP] methyl ester + S-adenosyl-L-homocysteine [RHEA:17105]
  Evidence for the pathway: by sequence model
Member: Pimeloyl-[acyl-carrier protein] methyl ester esterase, gene bioH (HDEF_0547), UniProt C4K407, EC 3.1.1.85
  6-carboxyhexanoyl-[ACP] methyl ester + H2O = 6-carboxyhexanoyl-[ACP] + methanol + H(+) [RHEA:42700]
  Location: Cytoplasm
  Function: The physiological role of BioH is to remove the methyl group introduced by BioC when the pimeloyl moiety is complete. It allows to synthesize pimeloyl-ACP via the fatty acid synthetic pathway through the hydrolysis of the ester bonds of pimeloyl-ACP esters.
  Evidence for the pathway: by sequence model
